Biosynthesis of melanin in Bipolaris oryzae

Organism: Bipolaris oryzae (NCBI taxon 101162)
Biosynthetic class: PKS
Locus: AB176546.1
Annotation: completeness unknown, quality questionable, entry retired (Entry is spread over multiple contigs).

Compounds
- melanin: C18H10N2O4, 318.0641 Da; SMILES CC1=C2C3=C(C4=CNC5=C(C(=O)C(=O)C(=C45)C3=CN2)C)C(=O)C1=O; database ids pubchem:6325610

Genes, in cluster order
- PKS1 (BAD22832.1; 2155 aa, + strand): polyketide synthase. predicted role: biosynthetic; domain order SAT - PKS_KS(Iterative-KS) - PKS_AT - PT - ACP - ACP - Thioesterase
- Bthr1 (AB083402.BAC20956.1): reductase
- BSCD1 (AB100172.BAC79365.1): scytalone dehydratase
- BMR1 (AB370340.BAF95183.1): transcription factor Bmr1. contains two Cys2His2 zinc finger domains and one Zn(II)2Cys6 binuclear cluster domain

References: PMID 15336395, PMID 18312572, PMID 14716498, PMID 14717841